MNXR152962: anhydrous-N-Acetylmuramyl-tripeptide amidase

Reaction: L-alanine-D-glutamate-meso-2,6-diaminoheptanedioate + 1,6-anhydrous-N-Acetylmuramate = 1,6-anhydrous-N-Acetylmuramyl-tripeptide + H2O
Not balanced or not checked.
Compounds:
- L-alanine-D-glutamate-meso-2,6-diaminoheptanedioate (MNXM1107672; seedM:cpd15386)
- 1,6-anhydrous-N-Acetylmuramate (MNXM90585; biggM:anhm), C11H16NO7, charge -1, SMILES CC(=O)NC1=COC(CO)C(O)C1OC(C)C(=O)[O-]
- 1,6-anhydrous-N-Acetylmuramyl-tripeptide (MNXM734073; seedM:cpd15400), C26H41N5O14, charge -2, SMILES CC(=O)N[C@H]1CO[C@H](CO)[C@@H](O)[C@@H]1O[C@H](C)C(=O)N[C@@H](C)C(=O)N[C@H](CCC(=O)[O-])C(=O)N[C@@H](CCCC([NH3+])C(=O)[O-])C(=O)[O-]
- H2O (WATER; mnx:WATER), H2O, charge 0, SMILES [H]O[H]

The same reaction in each source database:
- ModelSEED rxn08123 (anhydrous-N-Acetylmuramyl-tripeptide amidase; AM3PA): H2O + 1,6-anhydrous-N-Acetylmuramyl-tripeptide = 2 H+ + L-alanine-D-glutamate-meso-2,6-diaminoheptanedioate + 1,6-anhydrous-N-Acetylmuramate
